Text mining of the figure suggests these Homo sapiens genes: COL2A1, NR0B1, STAT1, STAT5A, STAT6, STAT2, STAT3, STAT4, STAT5B, DNMT1, EP300, NFKB1, NFKB2, REL, RELA, RELB, IL10, IL18

Caption: HCA2 plays a critical role in the suppression of colonic cancer. (A) Expression of HCA2 is silenced in colon cancer cells. This tumor-associated silencing of HCA2 involves DNMT1-mediated DNA methylation. (B) IFN-γ reverses DNA methylation-mediated HCA2 silencing without altering the methylation status of the HCA2 promoter. STAT1 is rapidly activated by IFN-γ and binds to the p300 promoter to activate p300 transcription, resulting in a permissive chromatin conformation at the HCA2 promoter to allow HCA2 transcription in colon carcinoma cells. Reexpression of HCA2 in cancer cell lines induces apoptosis by inhibiting of Bcl-2, Bcl-xL, cyclin D1, and NF-κB activity and upregulating the death receptor pathway in a ligand-dependent manner. (C) In mouse models of inflammation-associated colon cancer caused by AOM and DSS, the intestinal epithelium of HCA2−/− mice display upregulated expression of colon cancer-promoting genes and decreased genes that inhibit colitis and colon carcinogenesis. HCA2−/− mice also exhibit a severe impairment of IL-10 and IL-18 production, which leads to a decrease in Treg cell number.
Paper: Role of HCA2 in Regulating Intestinal Homeostasis and Suppressing Colon Carcinogenesis. Zhuoyue Li, et al. Front Immunol. 2021;12:606384. PMC7940178, Figure 3
Pathway figure: HCA2 plays a critical role in the suppression of colonic cancer
